EC 3.2.1.15: polygalacturonase (BRENDA) (part 4 of 10)
Reaction: Random hydrolysis of (1->4)-alpha-D-galactosiduronic linkages in pectate and other galacturonans

Protein in Kluyveromyces marxianus: studied in [Sakai 1984a, Call 1982, Hirose 1999, Serrat 2002]; CCEBI 2011 [Serrat 2004]; EPG1 (Q6TA03) [Sieiro 2009]
Natural substrates and products in Kluyveromyces marxianus: O2 and galacturonate negatively regulate enzyme synthesis, and glucose as carbon source affords better enzyme yield than lactose [Serrat 2002]
Substrates and products in Kluyveromyces marxianus: polygalacturonate + H2O -> oligogalacturonates [Sakai 1984a, Call 1982, Hirose 1999, Sieiro 2009]; pectin + H2O -> ? (apple pectin, 75% degree of esterification) [Serrat 2002]; polygalacturonate + H2O -> ? [Serrat 2002]; polygalacturonate + H2O -> ? (influence of esterification degree of the substrate) [Serrat 2004]
KM in Kluyveromyces marxianus: 0.17 mM for polygalacturonic acid [Serrat 2002]; 48.8 mM for Pectin (apple pectin, 75% degree of esterification) [Serrat 2002]
kcat in Kluyveromyces marxianus: 1.83 s-1 for polygalacturonic acid [Serrat 2002]; 6.08 s-1 for Pectin (apple pectin, 75% degree of esterification) [Serrat 2002]
Specific activity in Kluyveromyces marxianus: 219 µmol/min/mg [Serrat 2002]
Post-translational modification in Kluyveromyces marxianus: glycoprotein [Sakai 1984a]; no modification (not a glycoprotein) [Call 1982]; glycoprotein (partially glycosylated) [Hirose 1999]; glycoprotein (the recombinant enzyme does not appear to be fully glycosylated by Pichia pastoris or not glycosylated in the same manner as in Kluyveromyces marxianus) [Sieiro 2009]
Subunits in Kluyveromyces marxianus: the main band shows two fractions of 47900 Da and 28100 Da in SDS-PAGE, the acid band has a MW of 32400 Da in SDS-PAGE [Call 1982]; monomer (1 * 41000-43000, SDS-PAGE) [Hirose 1999]; x * 41700, SDS-PAGE [Serrat 2002]
Molecular weight in Kluyveromyces marxianus: the main band has a MW of 75900 Da and the acid band has a MW of 32200 Da as determined by gel filtration [Call 1982]; 44000 Da (gel filtration) [Hirose 1999]; 41700 Da (x * 41700, SDS-PAGE) [Serrat 2002]; 35000 Da (estimated from amino acid sequence) [Sieiro 2009]; 37000 Da (SDS-PAGE) [Sieiro 2009]
pH optimum in Kluyveromyces marxianus: 5 [Hirose 1999]; 4.5 [Serrat 2002, Sieiro 2009]
pH range in Kluyveromyces marxianus: 4-7 (pH 4.0: about 70% of maximal activity, pH 7.0: about 80% of maximal activity) [Hirose 1999]; 3-4.5 (pH 3.0: about 50% of maximal activity, pH 4.5: optimum) [Serrat 2002]; 4-5.5 [Sieiro 2009]
Temperature optimum in Kluyveromyces marxianus: 60 °C [Hirose 1999]; 55 °C [Serrat 2002, Sieiro 2009]
Temperature range in Kluyveromyces marxianus: 30-65 °C (30°C: about 45% of maximal activity, 65°C: about 50% of maximal activity) [Hirose 1999]; 45-60 °C [Sieiro 2009]
pH stability in Kluyveromyces marxianus: 3-5 (stable) [Serrat 2002]; 3-6 (less than 10% relative activity at pH 3.0-3.5, 40% relative activity at pH 4.0, about 70% relative activity at pH 5.5, less than 10% relative activity at pH 6.0) [Sieiro 2009]
Thermal stability in Kluyveromyces marxianus: 50 °C (14 h, 50% loss of activity) [Serrat 2002]; 55 °C (8.7 h: 50% loss of activity) [Serrat 2002]; 60 °C (complete inactivation after 6 min) [Serrat 2002]; 20-65 °C (about 10% relative activity at 20°C, about 30% relative activity at 30°C, about 40% relative activity at 40°C, about 70% relative activity at 50°C, about 60% relative activity at 60°C, about 40% relative activity at 65°C) [Sieiro 2009]
Cloning in Kluyveromyces marxianus: expressed in Pichia pastoris [Sieiro 2009]
Names used in Kluyveromyces marxianus: PG [Serrat 2002]; endopolygalacturonase [Serrat 2004, Sieiro 2009]; Epg1-2p [Sieiro 2009]

Protein in Trichoderma harzianum: studied in [Mohamed 2006, Moran-Diez 2009]
Natural substrates and products in Trichoderma harzianum: pectin + H2O -> ? [Moran-Diez 2009]; polygalacturonate + H2O -> oligogalacturonates [Moran-Diez 2009]
Substrates and products in Trichoderma harzianum: very low activity toward non-pectic polysaccharides [Mohamed 2006]; pectin + H2O -> ? (citrus pectin, apple pectin and amylopectin, hydrolysis of different pectins is decreased with increasing of degree of esterification) [Mohamed 2006]; polygalacturonic acid + H2O -> ? [Mohamed 2006]
Inhibitors (-) in Trichoderma harzianum: Ag+ (56.6% residual activity with 1mM) [Mohamed 2006]; Ba2+ (96.3% residual activity with 1mM) [Mohamed 2006]; Ca2+ (66.7% residual activity with 1mM) [Mohamed 2006]; Citric acid (64% inhibition at 5 mM) [Mohamed 2006]; Co2+ (1mM completely inhibits) [Mohamed 2006]; Cu2+ (83.6% residual activity with 1mM) [Mohamed 2006]; Fe3+ (93.2% residual activity with 1mM) [Mohamed 2006]; Hg2+ (46.3% residual activity with 1mM) [Mohamed 2006]; iodoacetic acid (74% inhibition at 5 mM) [Mohamed 2006]; Li+ (83.6% residual activity with 1mM) [Mohamed 2006]; Mg2+ (76.4% residual activity with 1mM) [Mohamed 2006]; Mn2+ (1mM completely inhibits) [Mohamed 2006]; 1,10-phenanthroline, Tween 20, Tween 80, Triton X-100 and SDS have no effect on enzyme activity [Mohamed 2006]; Ni2+ (89.9% residual activity with 1mM) [Mohamed 2006]; PMSF (78% inhibition at 5 mM) [Mohamed 2006]; Zn2+ (81.7% residual activity with 1mM) [Mohamed 2006]
kcat in Trichoderma harzianum: 592 s-1 for polygalacturonic acid [Mohamed 2006]
Specific activity in Trichoderma harzianum: 21 µmol/min/mg (culture filtrate) [Mohamed 2006]; 276 µmol/min/mg (13fold purified enzyme) [Mohamed 2006]
Function in Trichoderma harzianum: physiological function (endoPG is required for active root colonization and plant defense induction by Trichoderma harzianum strain T34) [Moran-Diez 2009]
Subunits in Trichoderma harzianum: monomer (1 * 31000, SDS-PAGE) [Mohamed 2006]
Molecular weight in Trichoderma harzianum: 31000 Da (gel filtration) [Mohamed 2006]
pH optimum in Trichoderma harzianum: 5 [Mohamed 2006]
pH range in Trichoderma harzianum: 3.5-8 [Mohamed 2006]
Temperature optimum in Trichoderma harzianum: 40 °C [Mohamed 2006]
pI in Trichoderma harzianum: 4.5 (isoelectric focusing) [Mohamed 2006]
pH stability in Trichoderma harzianum: 5 (very stable at pH 5.0, retains 49% and 75% of its activity at pH 4.0 and 6.0, respectively. Half life time of enzymatic activity is 24 h at pH 4.0. The enzyme loses about 70-80% of its activity at pH 3.0 and pHs from 7.0 to 11) [Mohamed 2006]
Thermal stability in Trichoderma harzianum: 30 °C (approximately stable up to 30°C for 60 min of incubation. Activity of enzyme is gradually decreased with increasing temperature and time) [Mohamed 2006]
Storage in Trichoderma harzianum: 0-4°C, stable for 3 months [Mohamed 2006]
Cloning in Trichoderma harzianum: expressed in Arabidopsis thaliana [Moran-Diez 2009]
Purification in Trichoderma harzianum: 13fold, to homogeneity by two chromatography steps [Mohamed 2006]
Application in Trichoderma harzianum: food industry (properties of the enzyme may be highly beneficial during fruit processing) [Mohamed 2006]
Names used in Trichoderma harzianum: endoPG [Mohamed 2006, Moran-Diez 2009]; PGII [Mohamed 2006]; endopolygalacturonase [Moran-Diez 2009]; PG1 [Moran-Diez 2009]

Protein in Athelia rolfsii: studied in [Tagawa 1988, Schnitzhofer 2007]
Natural substrates and products in Athelia rolfsii: the enzyme is produced inducibly in a medium containing D-galacturonic acid or pectin [Tagawa 1988]
Substrates and products in Athelia rolfsii: polygalacturonate + H2O -> oligogalacturonates [Tagawa 1988]; no activity of PG1 and PG2 towards xylan, carboxymethylcellulose and mannan [Schnitzhofer 2007]; pectin + H2O -> ? (citrus pectin with degree of esterification of 63-66%, bad substrate for PG1 and PG2. Apple pectin with degree of esterification of 70-75%, bad substrate for PG1 and PG2) [Schnitzhofer 2007]; polygalacturonic acid + H2O -> ? (PG1 and PG2) [Schnitzhofer 2007]; [beta-D-GalA(1-4)]3 + H2O -> ? (PG1 and PG2) [Schnitzhofer 2007]; [beta-D-GalA(1-4)]4 + H2O -> ? (only cleaved by PG1 and PG2 when trigalacturonic acid is present) [Schnitzhofer 2007]; [beta-D-GalA(1-4)]5 + H2O -> ? (PG1 and PG2) [Schnitzhofer 2007]
Inhibitors (-) in Athelia rolfsii: Ca2+ (strongly inhibits PG1 and PG2) [Schnitzhofer 2007]; Cr3+ (stronger inhibitor for PG2 than for PG1) [Schnitzhofer 2007]; Fe3+ (stronger inhibitor for PG1 than for PG2) [Schnitzhofer 2007]; Hg2+ (stronger inhibitor for PG1 than for PG2) [Schnitzhofer 2007]; Mg2+ [Schnitzhofer 2007]; EDTA and surfactants have no influence on enzyme activity [Schnitzhofer 2007]; SDS (stronger inhibitor for PG1 than for PG2) [Schnitzhofer 2007]
IC50 in Athelia rolfsii: 0.07 mM for Hg2+ (isoenzyme PG1) [Schnitzhofer 2007]; 0.5 mM for SDS (isoenzyme PG1) [Schnitzhofer 2007]; 0.75 mM for Fe3+ (isoenzyme PG1) [Schnitzhofer 2007]; 0.9 mM for Hg2+ (isoenzyme PG2) [Schnitzhofer 2007]; 5 mM for Mg2+ (isoenzyme PG1 and PG2) [Schnitzhofer 2007]; 7 mM for Ca2+ (isoenzyme PG1) [Schnitzhofer 2007]; 12 mM for SDS (isoenzyme PG2) [Schnitzhofer 2007]; 15 mM for Ca2+ (isoenzyme PG2) [Schnitzhofer 2007]; 16 mM for Fe3+ (isoenzyme PG2) [Schnitzhofer 2007]; 18 mM for Cr3+ (isoenzyme PG2) [Schnitzhofer 2007]; 32 mM for Cr3+ (isoenzyme PG1) [Schnitzhofer 2007]
Molecular weight in Athelia rolfsii: 38000 Da (PG2) [Schnitzhofer 2007]; 39500 Da (PG1) [Schnitzhofer 2007]
pH optimum in Athelia rolfsii: 4.5 (isoenzyme PG2) [Schnitzhofer 2007]; 5 (isoenzyme PG1) [Schnitzhofer 2007]
Temperature optimum in Athelia rolfsii: 55 °C (isoenzyme PG2) [Schnitzhofer 2007]; 60 °C (isoenzyme PG1) [Schnitzhofer 2007]
pI in Athelia rolfsii: 5.4 (PG2) [Schnitzhofer 2007]; 6.5 (PG1) [Schnitzhofer 2007]
pH stability in Athelia rolfsii: 5 (PG1 is stable at pH 5, exhibits more sensitivity against pH values below and above 5) [Schnitzhofer 2007]
Thermal stability in Athelia rolfsii: PG1 is stable at 50°C, at 70°C stability is drastically reduced. PG2 is a very sensitive enzyme, its half-life time at 50°C is in the range of min and at 70°C the enzyme is inactivated within 1 min [Schnitzhofer 2007]
Purification in Athelia rolfsii: to homogeneity, by free flow electrophoresis in isoelectric focusing mode using precipitation, followed by gel filtration [Schnitzhofer 2007]
Names used in Athelia rolfsii: PG1 [Schnitzhofer 2007]; PG2 [Schnitzhofer 2007]

Protein in Penicillium sp.: studied in [Mathew 2008]; G0XZD8 (gene pg I) [Yuan 2011]
Substrates and products in Penicillium sp.: the purified recombinant endo-PGA1 exhibits highest activity on substrate polygalacturonic acid, followed by pectins with different levels of esterification. Endo-PG I exhibits 77.5%, 19.4%, and 9% of the relative activity towards pectins of 34%, 70%, and 85% esterified, respectively [Yuan 2011]
Metals and ions in Penicillium sp.: Li+, Na+, K+, Mg2+ and EDTA enhance activity or have no effects on the enzymatic activity [Yuan 2011]
Inhibitors (-) in Penicillium sp.: Ca2+ (strong inhibition at 5 mM) [Yuan 2011]; Co2+ [Yuan 2011]; Cr3+ (strong inhibition at 5 mM) [Yuan 2011]; Cu2+ (strong inhibition at 5 mM) [Yuan 2011]; Fe3+ (strong inhibition at 5 mM) [Yuan 2011]; Mn2+ [Yuan 2011]; Ni2+ [Yuan 2011]; Pb2+ (strong inhibition at 5 mM) [Yuan 2011]; SDS (strong inhibition at 5 mM) [Yuan 2011]; Zn2+ (strong inhibition at 5 mM) [Yuan 2011]
Function in Penicillium sp.: physiological function (addition of endo-PG I at 3.4 U/ml reduces the intrinsic viscosity of apple juice by 4.5%, and increases the light transmittance by 71.8%) [Yuan 2011]
Source tissue in Penicillium sp.: mycelium [Yuan 2011]
Subunits in Penicillium sp.: x * 37500, about, sequence calculation [Yuan 2011]
Molecular weight in Penicillium sp.: 37500 Da (x * 37500, about, sequence calculation) [Yuan 2011]
pH optimum in Penicillium sp.: 5.5 [Mathew 2008]; 3.5 (recombinant enzyme) [Yuan 2011]
pH range in Penicillium sp.: 4-8 [Mathew 2008]; 3-5 (50% of maximal activity at pH 3.0 and pH 5.0, almost inactive at pH 7.0) [Yuan 2011]
Temperature optimum in Penicillium sp.: 60 °C [Mathew 2008]; 40 °C (recombinant enzyme) [Yuan 2011]
Temperature range in Penicillium sp.: 55 °C (at 0°C, endo-PG I still shows 7.3% of the maximal activity, maximal activity at 40°C, over 90% of maximal activity within the range of 35-55°C) [Yuan 2011]
pI in Penicillium sp.: 7.2 (about, sequence calculation) [Yuan 2011]
pH stability in Penicillium sp.: 2-6 (purified recombinant enzyme, 1 h, 37°C, over 60% activity remaining) [Yuan 2011]
Thermal stability in Penicillium sp.: 60 °C (the enzyme shows a high level of thermostability in the presence of substrate with a residual activity of 48 and 31% at 60°C after 2 and 3 h of incubation. Residual activity of 5% even after 6 h of incubation at 80°C) [Mathew 2008]; 90 °C (5 h, complete loss of activity) [Mathew 2008]; 40 °C (purified recombinant enzyme, stable up to) [Yuan 2011]; 50 °C (purified recombinant enzyme, 60 min, loss of 40% activity) [Yuan 2011]; 60 °C (purified recombinant enzyme, 5 min, loss of 95% activity) [Yuan 2011]
Stability in Penicillium sp.: incubation for 5 h at 90°C results in complete loss of activity [Mathew 2008]
Cloning in Penicillium sp.: gene pg I, DNA and amino acid sequence determination and analysis, recombinant expression in Pichia pastoris strain GS115 [Yuan 2011]
Application in Penicillium sp.: industry (thermostable nature of the polygalacturonase with a high pH range for activity makes it an industrially important enzyme) [Mathew 2008]; food industry (endo-PG I showed higher efficiency in juice clarification than the pectin lyase alone or the commercial pectinase widely used. Addition of endo-PG I at 3.4 U/ml reduces the intrinsic viscosity of apple juice by 4.5%, and increases the light transmittance by 71.8%. Endo-PG I is an interesting biocatalyst for juice clarification) [Yuan 2011]
Names used in Penicillium sp.: endo-PG I [Yuan 2011]; endo-polygalacturonase [Yuan 2011]; the enzyme belongs to the glycoside hydrolase family 28 [Yuan 2011]; pectinase [Yuan 2011]

Protein in Bacillus paralicheniformis: studied in [Khan 2018]
Substrates and products in Bacillus paralicheniformis: apple pectin + H2O -> digalacturonic acid (100% activity) [Khan 2018]; banana peel pectin + H2O -> digalacturonic acid (25.8% activity compared to apple pectin) [Khan 2018]; carrot peel pectin + H2O -> digalacturonic acid (12.4% activity compared to apple pectin) [Khan 2018]; citrus peel pectin + H2O -> digalacturonic acid (85.2% activity compared to apple pectin) [Khan 2018]; orange peel pectin + H2O -> digalacturonic acid (16.2% activity compared to apple pectin) [Khan 2018]; polygalacturonate + H2O -> digalacturonic acid (71.5% activity compared to apple pectin) [Khan 2018]
Metals and ions in Bacillus paralicheniformis: Ca2+ (130.1% activity at 5 mM) [Khan 2018]; Cu2+ (134.4% activity at 5 mM) [Khan 2018]; Fe2+ (106.1% activity at 5 mM) [Khan 2018]; K+ (148.2% activity at 5 mM) [Khan 2018]; Mg2+ (112.5% activity at 5 mM) [Khan 2018]; Na+ (150.2% activity at 5 mM) [Khan 2018]; Zn2+ (123.1% activity at 5 mM) [Khan 2018]
Activators (+) in Bacillus paralicheniformis: 2-mercaptoethanol (131.6% activity at 5 mM) [Khan 2018]; hydrogen peroxide (143.4% activity at 5 mM) [Khan 2018]; sodium perborate (134.1% activity at 5 mM) [Khan 2018]
Inhibitors (-) in Bacillus paralicheniformis: Ba2+ (91.8% residual activity at 5 mM) [Khan 2018]; CHAPS (76.1% residual activity at 0.25% (v/v)) [Khan 2018]; Co2+ (98.4% residual activity at 5 mM) [Khan 2018]; EDTA (55.7% residual activity at 2 mM) [Khan 2018]; EGTA (76.4% residual activity at 2 mM) [Khan 2018]; Mg2+ (85.3% residual activity at 5 mM) [Khan 2018]; Ni2+ (91.5% residual activity at 5 mM) [Khan 2018]
Specific activity in Bacillus paralicheniformis: 100.56 µmol/min/mg (crude enzyme, at pH 9.1 and 60°C) [Khan 2018]; 2216.4 µmol/min/mg (after 22.04fold purification, at pH 9.1 and 60°C) [Khan 2018]
Subunits in Bacillus paralicheniformis: x * 53000, SDS-PAGE [Khan 2018]
pH optimum in Bacillus paralicheniformis: 9.1 [Khan 2018]
pH range in Bacillus paralicheniformis: 8.1-11.5 (more than 90% activity between pH 8.1 and 11.5) [Khan 2018]
Temperature optimum in Bacillus paralicheniformis: 50 °C (immobilized enzyme) [Khan 2018]; 60 °C (free enzyme) [Khan 2018]
Temperature range in Bacillus paralicheniformis: 40-70 °C (more than 40% activity between 40 and 70°C, about 80% activity at 50°C) [Khan 2018]
pH stability in Bacillus paralicheniformis: 8.1-11.5 (the enzyme reserves over 65% of the initial activity at a pH range of 8.1-11.5 after incubating the sample at 4°C for 24 h) [Khan 2018]
Thermal stability in Bacillus paralicheniformis: 50-60 °C (the enzyme is thermally stable at 50-60°C for 1 h) [Khan 2018]
Purification in Bacillus paralicheniformis: ammonium sulfate precipitation, Sepharose CL 6B column chromatography, and DEAE Sepharose column chromatography [Khan 2018]
Application in Bacillus paralicheniformis: industry (the enzyme is developed a feasible strategy to achieve a rapid benign of the bioscouring process with the wettability properties of cotton fabrics) [Khan 2018]
Names used in Bacillus paralicheniformis: BPN3 [Khan 2018]; endopolygalacturonase [Khan 2018]

Protein in Aspergillus japonicus: studied in [Schejter 1988, Ishii 1972, Semenova 2003, Abe 2006]
Substrates and products in Aspergillus japonicus: polygalacturonate + H2O -> oligogalacturonates [Schejter 1988]; maceration of plant tissues [Ishii 1972]; pectic acid + H2O -> galacturonic acid oligomers [Ishii 1972]; pectin + H2O -> ? [Ishii 1972]; polygalacturonate + H2O -> oligogalacturonates (product: higher galacturonides progressively disappear with reaction time, and monogalacturonic acid, digalacturonic acid and trigalacturonic acids remain as the end products of the hydrolysis) [Ishii 1972]; polygalacturonate + H2O -> ? [Semenova 2003, Abe 2006]
Metals and ions in Aspergillus japonicus: NaCl (maximal activity at 0.1-0.2 M, polygalacturonase I and II) [Semenova 2003]
KM in Aspergillus japonicus: Km value for polygalacturonate is 1.03 g/l with polygalacturonase I. Km value for polygalacturonate is 1.03 g/L with polygalacturonase II [Semenova 2003]; the KM-value for polygalacturonate is 3.6 mg/ml at 0.1 MPa and 40°C [Abe 2006]
kcat in Aspergillus japonicus: 26 s-1 for Polygalacturonate (polygalacturonase II) [Semenova 2003]; 90 s-1 for Polygalacturonate (polygalacturonase I) [Semenova 2003]
Specific activity in Aspergillus japonicus: 1362 µmol/min/mg [Ishii 1972]
Subunits in Aspergillus japonicus: x * 38000, polygalacturonase I, SDS-PAGE [Semenova 2003]; x * 65000, polygalacturonase II, SDS-PAGE [Semenova 2003]
Molecular weight in Aspergillus japonicus: 35500 Da (gel filtration) [Ishii 1972]; 38000 Da (x * 38000, polygalacturonase I, SDS-PAGE) [Semenova 2003]; 65000 Da (x * 65000, polygalacturonase II, SDS-PAGE) [Semenova 2003]
pH optimum in Aspergillus japonicus: 4.5 [Schejter 1988]; 4.5 (hydrolysis of pectin or pectic acid) [Ishii 1972]; 4 (polygalacturonase II) [Semenova 2003]; 5 (polygalacturonase I) [Semenova 2003]
pH range in Aspergillus japonicus: 3.5-5.5 (pH 3.5: about 50% of maximal activity, pH 5.5: about 60% of maximal activity, polygalacturonase II) [Semenova 2003]; 4.5-5.5 (pH 4.5: about 50% of maximal activity, pH 5.5: about 40% of maximal activity, polygalacturonase I) [Semenova 2003]
Temperature optimum in Aspergillus japonicus: 50 °C [Abe 2006]
Temperature range in Aspergillus japonicus: 30-60 °C (30°C: about 45% of maximal activity, 60°C: about 40% of maximal activity, polygalacturonase p40) [Abe 2006]
pH stability in Aspergillus japonicus: 4-5 (4°C or 30°C, stable) [Ishii 1972]
Thermal stability in Aspergillus japonicus: 50 °C (pH 4.5, stable below) [Ishii 1972]; 65 °C (10 min, complete loss of activity) [Ishii 1972]; 30 °C (about 40% inactivation of polygalacturonase I after 60 min, about 10% inactivation of polygalacturonase II after 60 min) [Semenova 2003]; 40 °C (about 55% inactivation of polygalacturonase I after 60 min, about 50% inactivation of polygalacturonase II after 60 min) [Semenova 2003]; 50 °C (complete inactivation of polygalacturonase I after 10 min, complete inactivation of polygalacturonase II after 40 min) [Semenova 2003]
Names used in Aspergillus japonicus: endo-polygalacturonase I [Semenova 2003]; endo-polygalacturonase II [Semenova 2003]; polygalacturonase I [Semenova 2003]; polygalacturonase II [Semenova 2003]; Aj-PGase [Abe 2006]

Protein in Aspergillus aculeatus: DSM 63261 [Foda 1984]; recombinant [Ricard 2004]; studied in [Abdulrachman 2017]
Substrates and products in Aspergillus aculeatus: pectin + H2O -> ? (highly esterified) [Foda 1984]; polygalacturonate + H2O -> oligogalacturonates [Foda 1984]; citrus pectin + H2O -> D-(+)-galacturonic acid + ? (25% activity with 6-7% esterified pectin and 22% activity with 55-70% esterified pectin, compared to polygalacturonate) [Abdulrachman 2017]; the enzyme shows no non-specific hydrolysis activity against Avicel, soluble starch or carboxymethyl cellulose [Abdulrachman 2017]; polygalacturonate + H2O -> oligogalacturonates (100% activity) [Abdulrachman 2017]
Metals and ions in Aspergillus aculeatus: Cu2+ (112.7% activity at 1 mM) [Abdulrachman 2017]; Fe2+ (112.03% activity at 1 mM) [Abdulrachman 2017]; Ca2+, K+, Li+, and Mg2+ have no significant effect on the enzyme activity [Abdulrachman 2017]
Inhibitors (-) in Aspergillus aculeatus: Mn2+ (73.76% residual activity at 1 mM) [Abdulrachman 2017]; EDTA has no significant effect on the enzyme activity [Abdulrachman 2017]; Na+ (90.88% residual activity at 1 mM) [Abdulrachman 2017]; Zn2+ (88.81% residual activity at 1 mM) [Abdulrachman 2017]
Variants in Aspergillus aculeatus: industry (the enzyme is suitable for application as a textile bioscouring agent) [Abdulrachman 2017]
Subunits in Aspergillus aculeatus: x * 40000, SDS-PAGE [Abdulrachman 2017]; x * 38700, calculated from amino acid sequence [Abdulrachman 2017]
pH optimum in Aspergillus aculeatus: 3-4.5 [Foda 1984]; 5 [Abdulrachman 2017]
pH range in Aspergillus aculeatus: 2-6 (pH 2.0: about 30% of maximal activity, pH 6.0: about 40% of maximal activity) [Foda 1984]; 4-5.5 (more than 50% activity at pH 4.0-5.5) [Abdulrachman 2017]
Temperature optimum in Aspergillus aculeatus: 60 °C [Foda 1984]; 50 °C [Abdulrachman 2017]
Temperature range in Aspergillus aculeatus: 30-80 °C (30°C: about 60% of maximal activity, 80°C: about 40% of maximal activity) [Foda 1984]; 30-80 °C (more than 50% activity between 30 and 80°C) [Abdulrachman 2017]
pH stability in Aspergillus aculeatus: 1-8 (stable for several hours, marked loss of activity after 6 days) [Foda 1984]; 2-9 (more than 80% of enzyme activity is retained after incubation in pH 2.0 to 6.0 for 24 h. A marked decrease in enzyme activity is observed at pH 7.0 to 9.0) [Abdulrachman 2017]
Thermal stability in Aspergillus aculeatus: 100 °C (5 min, complete inactivation) [Foda 1984]; 40-60 °C (the enzyme retains more than 60% of its initial activity after incubation at 40°C for 180 min. The enzyme rapidly loses activity at 50°C and 60°C) [Abdulrachman 2017]
Cloning in Aspergillus aculeatus: expressed in Pichia pastoris strain KM71 [Abdulrachman 2017]
Application in Aspergillus aculeatus: nutrition (application in extraction of juice from certain fruits and vegetables) [Foda 1984]; paper production (endopolygalacturonase, isolated by protein purification or by cloning its gene, can lower the cationic demand of peroxide-bleached mechanical pulps and increase the effectiveness of cationic retention aids) [Ricard 2004]
Names used in Aspergillus aculeatus: polygalacturonase 1 [Ricard 2004]; endo-polygalacturonase [Abdulrachman 2017]; endoPG [Abdulrachman 2017]

Protein in Tetracoccosporium sp.: studied in [Aminzadeh 2006, Aminzadeh 2010]
Substrates and products in Tetracoccosporium sp.: polygalacturonic acid + H2O -> galacturonic acid [Aminzadeh 2006]; polygalacturonate + H2O -> oligogalacturonates [Aminzadeh 2010]
Metals and ions in Tetracoccosporium sp.: Ag+ [Aminzadeh 2006]; Co2+ [Aminzadeh 2006]
Activators (+) in Tetracoccosporium sp.: EDTA [Aminzadeh 2006]; Triton X-100 [Aminzadeh 2006]; Tween-20 [Aminzadeh 2006]; Tween-80 [Aminzadeh 2006]
Inhibitors (-) in Tetracoccosporium sp.: Al3+ [Aminzadeh 2006]; Ba2+ [Aminzadeh 2006]; Ca2+ [Aminzadeh 2006]; Fe2+ [Aminzadeh 2006]; Fe3+ [Aminzadeh 2006]; Mg2+ [Aminzadeh 2006]; Mn2+ [Aminzadeh 2006]; not inhibited by iodoacetamide and iodoacetic acid at a concentration of 1 mM [Aminzadeh 2006]; Ni2+ [Aminzadeh 2006]; SDS [Aminzadeh 2006]
kcat in Tetracoccosporium sp.: 1.894 s-1 for polygalacturonic acid [Aminzadeh 2006]; 2.94 s-1 for polygalacturonic acid [Aminzadeh 2006]
Specific activity in Tetracoccosporium sp.: 6.17 µmol/min/mg [Aminzadeh 2006]
Subunits in Tetracoccosporium sp.: x * 36000, SDS-PAGE [Aminzadeh 2006]
Molecular weight in Tetracoccosporium sp.: 36000 Da (x * 36000, SDS-PAGE) [Aminzadeh 2006]
pH optimum in Tetracoccosporium sp.: 4.3 [Aminzadeh 2006]
pH range in Tetracoccosporium sp.: 3-8 [Aminzadeh 2006]
Temperature optimum in Tetracoccosporium sp.: 40 °C [Aminzadeh 2006]
Temperature range in Tetracoccosporium sp.: 20-70 °C [Aminzadeh 2006]
Thermal stability in Tetracoccosporium sp.: 60 °C (halflife is 63.01 min) [Aminzadeh 2006]
Purification in Tetracoccosporium sp.: by ammonium sulfate precipitation and two-step anion-exchange chromatography [Aminzadeh 2006]; DEAE-Sepharose column chromatography and Mono-Q Sepharose column chromatography [Aminzadeh 2010]
Renaturation in Tetracoccosporium sp.: in order to assess the reversibility of acid-induced unfolding, PG at pH 1.0 is diluted 30fold by 20 mM acetate buffer, pH 4.3. Within a short time of incubation, 0 to 25 min, a refolding yield greater than 50% is measured [Aminzadeh 2010]
Application in Tetracoccosporium sp.: food industry (the polygalacturonase has a remarkable heat-tolerance, which makes it very attractive for industrial applications) [Aminzadeh 2006]

Protein in Burkholderia cepacia: studied in [Schejter 1988, Massa 2010]; strain ATCC 25416 [Massa 2007a]; CO711_19180 (P94293) (strain ATCC 25416) [Massa 2007b]
Substrates and products in Burkholderia cepacia: polygalacturonate + H2O -> oligogalacturonates [Schejter 1988]; polygalacturonate + H2O -> ? (is a non-processive enzyme that releases oligomers with chain lengths ranging from two to eight) [Massa 2007a]; [beta-D-GalA(1-4)]10 + H2O -> [beta-D-GalA(1-4)]3-7 (product: with degree of polymerizations of 3-7) [Massa 2007a]; [beta-D-GalA(1-4)]6 + H2O -> ? (is not a good substrate, no complete hydrolysis) [Massa 2007a]; polygalacturonic acid + H2O -> ? [Massa 2007b]
Specific activity in Burkholderia cepacia: 3.6 µmol/min/mg (supernatant) [Massa 2007b]; 21.1 µmol/min/mg (5.8fold purified enzyme) [Massa 2007b]
Function in Burkholderia cepacia: architecture and the amino acid topology of the subsites involved in the catalysis and in the substrate binding specificity, overview [Massa 2010]; physiological function (endopolygalacturonases are responsible for the hydrolysis of the non-esterified regions of pectins) [Massa 2010]
Localisation in Burkholderia cepacia: periplasm [Massa 2007b]
Subunits in Burkholderia cepacia: monomer (1 * 47000, purified enzyme, SDS-PAGE) [Massa 2007b]; three-dimensional structural model of BcPeh28A, combining mass spectrometry analysis, disulfide bridges mapping, and computational modelling, 2 different models, molecular dynamics simulations, overview [Massa 2010]
Molecular weight in Burkholderia cepacia: 40000 Da (gel filtration, wild-type) [Massa 2007b]; 45000 Da (gel filtration, recombinant protein in solution) [Massa 2007b]; 47000 Da (1 * 47000, purified enzyme, SDS-PAGE) [Massa 2007b]
pH optimum in Burkholderia cepacia: 3.5 [Massa 2007b]
Temperature optimum in Burkholderia cepacia: exhibits a relatively flat activity profile in a broad temperature interval, displaying an optimal activity in the temperature interval of 40-55°C [Massa 2007b]
pI in Burkholderia cepacia: 7.8 (purified enzyme under native conditions) [Massa 2007b]
Thermal stability in Burkholderia cepacia: the enzyme is thermolabile, being completely inactivated if kept at 50°C for 2 h [Massa 2007b]
Cloning in Burkholderia cepacia: heterologously expressed [Massa 2007a]; into plasmid pET22b and transformed into Escherichia coli strain DH5alpha, expressed in Escherichia coli BL21(DE3) cells [Massa 2007b]
Purification in Burkholderia cepacia: to homogeneity, 5.8fold by cation exchange chromatography and gel filtration [Massa 2007b]
Names used in Burkholderia cepacia: endoPG [Massa 2007a, Massa 2007b, Massa 2010]; endopolygalacturonase [Massa 2007a, Massa 2010]; Peh28A [Massa 2007a]; endo-polygalacturonase [Massa 2007b]; PehA [Massa 2007b]; BcPeh28A [Massa 2010]; the enzyme belongs to the glycoside hydrolase family 28 [Massa 2010]

References:
[Schejter 1988] Schejter, A.; Marcus, L. Isozymes of pectinesterase and polygalacturonase from Botrytis cinerea Pers. (1988), Methods Enzymol., 161, 366-373.
[Tagawa 1988] Tagawa, K.; Kaji, A. Polygalacturonase from Cortcium rolfsii (1988), Methods Enzymol., 161, 361-365.
[Foda 1984] Foda, M.S.; Rizk, I.R.S.; Gibriel, A.Y.; Basha, S.I. Biochemical properties of polygalacturonase, produced by Aspergillus aculeatus and Mucor pusillus (1984), Zentralbl. Mikrobiol., 139, 463-469.
[Sakai 1984a] Sakai, T.; Okushima, M.; Yoshitake, S. Purification, crystallization and some properties of endopolygalacturonase from Kluyveromyces fragilis (1984), Agric. Biol. Chem., 48, 1951-1961.
[Call 1982] Call, H.P.; Emeis, C.C. Characterization of an endopolygalacturonase of the yeast Kluyveromyces marxianus (1982), Util. Enzymes Technol. Aliment. , Symp. Int. (Dupuy, P. , ed. ), Tech. Doc. Lavoisier Paris, , 513-517.
[Ishii 1972] Ishii, S.; Yokotsuka, T. Purification and properties of endo-polygalacturonase from Aspergillus japonicus (1972), Agric. Biol. Chem., 36, 1885-1893.
[Hirose 1999] Hirose, N.; Kishida, M.; Kawasaki, H.; Sakai, T. Purification and characterization of an endo-polygalacturonase from a mutant of Saccharomyces cerevisiae (1999), Biosci. Biotechnol. Biochem., 63, 1100-1103.
[Semenova 2003] Semenova, M.V.; Grishutin, S.G.; Gusakov, A.V.; Okunev, O.N.; Sinitsyn, A.P. Isolation and properties of pectinases from the fungus Aspergillus japonicus (2003), Biochemistry (Moscow), 68, 559-569.
[Serrat 2002] Serrat, M.; Bermudez, R.C.; Villa, T.G. Production, purification, and characterization of a polygalacturonase from a new strain of Kluyveromyces marxianus isolated from coffee wet-processing wastewater (2002), Appl. Biochem. Biotechnol., 97, 193-208.
[Abe 2006] Abe, F.; Minegishi, H.; Miura, T.; Nagahama, T.; Usami, R.; Horikoshi, K. Characterization of cold- and high-pressure-active polygalacturonases from a deep-sea yeast, Cryptococcus liquefaciens strain N6 (2006), Biosci. Biotechnol. Biochem., 70, 296-299.
[Ricard 2004] Ricard, M.; Reid, I.D. Purified pectinase lowers cationic demand in peroxide-bleached mechanical pulp (2004), Enzyme Microb. Technol., 34, 499-504.
[Serrat 2004] Serrat, M.; Bermudez, R.C.; Villa, T.G. Consideration on endopolygalacturonase activity and determination of comparison ratios with emphasis on the influence of the degree of substrate esterification (2004), J. Agric. Food Chem., 52, 1534-1538.
[Aminzadeh 2006] Aminzadeh, S.; Naderi-Manesh, H.; Khajeh, K.; Naderi-Manesh, M. Purification, characterization, kinetic properties, and thermal behavior of extracellular polygalacturonase produced by filamentous fungus Tetracoccosporium sp (2006), Appl. Biochem. Biotechnol., 135, 193-208.
[Massa 2007a] Massa, C.; Clausen, M.H.; Stojan, J.; Lamba, D.; Campa, C. Study of the mode of action of a polygalacturonase from the phytopathogen Burkholderia cepacia (2007), Biochem. J., 407, 207-217.
[Schnitzhofer 2007] Schnitzhofer, W.; Weber, H.; Vrsanska, M.; Biely, P.; Cavaco-Paulo, A.; Guebitz, G.M. Purification and mechanistic characterization of two polygalacturonases from Sclerotium rolfsii (2007), Enzyme Microb. Technol., 40, 1739-1747.
[Mohamed 2006] Mohamed, S.A.; Farid, N.M.; Hossiny, E.N.; Bassuiny, R.I. Biochemical characterization of an extracellular polygalacturonase from Trichoderma harzianum (2006), J. Biotechnol., 127, 54-64.
[Massa 2007b] Massa, C.; Degrassi, G.; Devescovi, G.; Venturi, V.; Lamba, D. Isolation, heterologous expression and characterization of an endo-polygalacturonase produced by the phytopathogen Burkholderia cepacia (2007), Protein Expr. Purif., 54, 300-308.
[Mathew 2008] Mathew, A.; Eldo, A.N.; Molly, A.G. Optimization of culture conditions for the production of thermostable polygalacturonase by Penicillium SPC-F 20 (2008), J. Ind. Microbiol. Biotechnol., 35, 1001-1005.
[Aminzadeh 2010] Aminzadeh, S.; Naderi-Manesh, H.; Khajeh, K.; Ranjbar, B.; Farrokhi, N. Characterization of acid-induced partially folded conformation resembling a molten globule state of polygalacturonase from a filamentous fungus Tetracoccosporium sp. (2010), Appl. Biochem. Biotechnol., 160, 1921-1932.
[Sieiro 2009] Sieiro, C.; Sestelo, A.B.; Villa, T.G. Cloning, characterization, and functional analysis of the EPG1-2 gene: a new allele coding for an endopolygalacturonase in Kluyveromyces marxianus (2009), J. Agric. Food Chem., 57, 8921-8926.
[Moran-Diez 2009] Moran-Diez, E.; Hermosa, R.; Ambrosino, P.; Cardoza, R.E.; Gutierrez, S.; Lorito, M.; Monte, E. The ThPG1 endopolygalacturonase is required for the trichoderma harzianum-plant beneficial interaction (2009), Mol. Plant Microbe Interact., 22, 1021-1031.
[Massa 2010] Massa, C.; Guarnaccia, C.; Lamba, D.; Anselmi, C. Insight into the structure of an endopolygalacturonase from the phytopathogen Burkholderia cepacia: a biochemical and computational study (2010), Biochimie, 92, 1445-1453.
[Yuan 2011] Yuan, P.; Meng, K.; Huang, H.; Shi, P.; Luo, H.; Yang, P.; Yao, B. A novel acidic and low-temperature-active endo-polygalacturonase from Penicillium sp. CGMCC 1669 with potential for application in apple juice clarification (2011), Food Chem., 129, 1369-1375.
[Khan 2018] Khan, M.M.; Choi, Y.S.; Kim, Y.K.; Yoo, J.C. Immobilization of an alkaline endopolygalacturonase purified from Bacillus paralicheniformis exhibits bioscouring of cotton fabrics (2018), Bioprocess Biosyst. Eng., 41, 1425-1436 .
[Abdulrachman 2017] Abdulrachman, D.; Thongkred, P.; Kocharin, K.; Nakpathom, M.; Somboon, B.; Narumol, N.; Champreda, V.; Eurwilaichitr, L.; Suwanto, A.; Nimchua, T.; Chantasingh, D. Heterologous expression of Aspergillus aculeatus endo-polygalacturonase in Pichia pastoris by high cell density fermentation and its application in textile scouring (2017), BMC Biotechnol., 17, 15 .